PPFIA2 (Homo sapiens): relations recorded in Comparative Toxicogenomics Database

PPFIA2 is affected by N-Nitrosopyrrolidine [PMID 32234424]; O-methyleugenol [PMID 32234424]; S-(1,2-dichlorovinyl)-L-cysteine [PMID 35811015]; aflatoxin B1 [PMID 27153756]; benzo[a]pyrene [PMID 22316170, 27901495, 32234424]; cannabidiol [PMID 30879928]; entinostat [PMID 27188386]; lead(0) [PMID 28903495]; lipopolysaccharide [PMID 35811015]; paracetamol [PMID 26690555]; sodium arsenite [PMID 28589171]; urethane [PMID 28818685].